Organism: Homo sapiens
Source: DisGeNet, disease

Members (7):
1. BHLHE41, CHRNA4, CHRNB2, HTR7, IL1B, POMC, SLC6A3

Category: Sleep Disorders